Compound: Luteolin 7-O-glucuronide
KEGG compound C03515
Also called: Luteolin 7-O-beta-D-glucuronide

[Properties]
  Formula: C21H18O12
  Exact mass: 462.0798
  Mol weight: 462.36

[Reactions]
  UDP-glucuronate + Luteolin <=> UDP + Luteolin 7-O-glucuronide (R03589, EC 2.4.1.189)
  Luteolin 7-O-glucuronide + UDP-glucuronate <=> Luteolin 7-O-[beta-D-glucuronosyl-(1->2)-beta-D-glucuronide] + UDP (R06827, EC 2.4.1.190)

[Pathways]
  Flavone and flavonol biosynthesis (map00944)

[Classification]
  Lipids > PK  Polyketides > PK12 Flavonoids > PK1211 Flavones and Flavonols
  Phytochemical compounds > Flavonoids > Flavonoids > Flavones
  Glycosides > O-glycosides > Flavonoid glycosides > Flavones and flavonols
  Dietary phytochemicals [br08012.html] > Flavonoids

[Cross-references]
  PubChem: 6324
  ChEBI: 18128
  LIPIDMAPS: LMPK12110644
  KNApSAcK: C00004268
  J-GLOBAL: J387.924K
